microcystin synthetase protein McyA
KEGG ortholog K16130
Symbol: mcyA

Pathways:
  Nonribosomal peptide structures (map01054)

Functional classification:
  KEGG Orthology (KO) > Brite Hierarchies > Protein families: metabolism > Polyketide biosynthesis proteins
  Polyketide biosynthesis proteins > Polyketide synthase (PKS) > PKS-NRPS hybrid > Bacterial type (modular) > Microcystin synthetase

References:
  Tillett D et al. Structural organization of microcystin biosynthesis in Microcystis aeruginosa PCC7806: an integrated peptide-polyketide synthetase system. Chem Biol 7:753-64 (2000) doi:10.1016/S1074-5521(00)00021-1
